MNXR176205: RXN-11923.c

Reaction: hydrogen sulfide + H(+) + DsrC-disulfide-form = DsrC-persulfides
Mass and charge balanced.

The same reaction in each source database:
- ModelSEED rxn22234 (RXN-11923.c): DsrC-persulfides = H+ + H2S + DsrC-disulfide-form
